Reaction: L-leucyl-L-leucine [side 1] + H(+) [side 1] + ADP [side 1] + phosphate [side 1] = L-leucyl-L-leucine [side 2] + ATP [side 1] + H2O [side 1]
Mass and charge balanced. Transport between compartments.

The same reaction in each source database:
- ModelSEED: H2O [inside] + ATP [inside] + Leucyl-leucine [outside] = ADP [inside] + Phosphate [inside] + H+ [inside] + Leucyl-leucine [inside]

Names: oligopeptide-transporting ATPase; 3.6.3.23-RXN.ce.metaexp.L-LEUCYL-L-LEUCINE_L-LEUCYL-L-LEUCINE; ATP phosphohydrolase (oligopeptide-importing); oligopeptide permease
EC numbers: 3.6.3.23 (Transferred entry: 7.4.2.6)
Source identifiers: ModelSEED rxn18661
MetaNetX MNXR174971
